Reaction: Ceramides (MNXM1106783) + beta-D-glucose (MNXM1364060) = Glucosyl-Cermaides (MNXM525954) + H2O (WATER)
Not balanced or not checked.
Compounds:
- Ceramides (MNXM1106783; seedM:cpd26685), C4H7NO3*2, charge 0, SMILES [*]C(=O)N[C@@H](CO)[C@@H]([*])O
- beta-D-glucose (MNXM1364060; chebi:15903), C6H12O6, charge 0, SMILES OC[C@H]1O[C@@H](O)[C@H](O)[C@@H](O)[C@@H]1O
- Glucosyl-Cermaides (MNXM525954; seedM:cpd27169), C25H46NO8*, charge 0, SMILES [*]C(=O)N[C@@H](CO[C@@H]1O[C@H](CO)[C@@H](O)[C@H](O)[C@H]1O)[C@H](O)/C=C/CCCCCCCCCCCCC
- H2O (WATER; mnx:WATER), H2O, charge 0, SMILES [H]O[H]

The same reaction in each source database:
- ModelSEED: H2O + Glucosyl-Cermaides = beta-D-Glucose + Ceramides

Names: glucocerebrosidase; D-glucosyl-N-acylsphingosine glucohydrolase; GLUCOSYLCERAMIDASE-RXN.c; GlcCer-beta-glucosidase; beta-D-glucocerebrosidase; beta-glucosylceramidase; ceramide glucosidase; glucosphingosine glucosylhydrolase; glucosylceramidase; glucosylcerebrosidase; glucosylsphingosine beta-D-glucosidase; glucosylsphingosine beta-glucosidase; psychosine hydrolase
EC numbers: 3.2.1.45 (glucosylceramidase)
Source identifiers: ModelSEED rxn19817
MetaNetX MNXR175477
